# NRSN1
Organism: Homo sapiens
Identifier: Q8IZ57
Protein name: Neurensin-1

Regulation collected from pathway and interaction resources:
1. SPINK1 (Serine protease inhibitor Kazal-type 1) acts on NRSN1 [CellTalkDB, Cellinker, EMBRACE, Fantom5, HPRD, Ramilowski2015, iTALK; PMID 1870127]

Intercellular roles and location: intracellular, plasma membrane, receptor, transmembrane